Thbs2 (MGI:MGI:98738)
Organism: Mus musculus
Type: Gene Ontology causal activity model

Other statements:
- Thbs2 (located in basement membrane (part of mandible)) [PMID 10669089]
- Thbs2 (located in basement membrane (part of stomach glandular region epithelium)) [PMID 10669089]
- Thbs2 (located in basement membrane (part of tooth)) [PMID 10669089]
- Thbs2 (located in extracellular matrix (part of secondary palate)) [PMID 10669089]